Reaction: Lipoteichoic acid (MNXM1092213) [side 1] + 2-O-D-alanyl-1-O-phosphatidylglycerol (MNXM1093949) [side 2] = Alanylated type 1 lipoteichoic acid (MNXM1092217) [side 1] + L-1-phosphatidyl-sn-glycerol (MRSA) (MNXM1093948) [side 2]
Not balanced or not checked. Transport between compartments.

The same reaction in each source database:
- BiGG: Alanylated type 1 lipoteichoic acid; 1,2-diacyl-3-O-[6-O-(2-O-N-acetyl-alpha-D-glucosamine-sn-glycerol phospho)n-(2-O-D-alanyl-sn-glycerol phospho)m(sn-glycerol phospho)-(beta-D-glucopyranosyl-(1->6)-O-beta-D-glucopyranosyl)]-sn-glycerol; type I LTA [w] + L-1-phosphatidyl-sn-glycerol (MRSA) [cytosol] = Lipoteichoic acid; 1,2-diacyl-3-O-[6-O-(sn-glycerol phospho)n-(sn-glycerol phospho)-(beta-D-glucopyranosyl-(1->6)-O-beta-D-glucopyranosyl)]-sn-glycerol [w] + 2-O-D-alanyl-1-O-phosphatidylglycerol [cytosol]

Names: Teichoic acid D-alanyltransferase

Source identifiers: BiGG TAALT
MetaNetX MNXR162807
